dieckol
Mus musculus, Comparative Toxicogenomics Database, MeSH C503840

Interactions in context:
- dieckol inhibits the reaction [9,10-Dimethyl-1,2-benzanthracene results in decreased expression of BAX mRNA] (PMID 33347706)
- dieckol inhibits the reaction [9,10-Dimethyl-1,2-benzanthracene results in increased expression of BCL2 mRNA] (PMID 33347706)
- dieckol inhibits the reaction [9,10-Dimethyl-1,2-benzanthracene results in decreased expression of CASP3 mRNA] (PMID 33347706)
- dieckol inhibits the reaction [9,10-Dimethyl-1,2-benzanthracene results in decreased expression of CASP9 mRNA] (PMID 33347706)
- dieckol inhibits the reaction [9,10-Dimethyl-1,2-benzanthracene results in decreased expression of CAT protein] (PMID 33347706)
- dieckol inhibits the reaction [9,10-Dimethyl-1,2-benzanthracene results in decreased expression of GSR protein] (PMID 33347706)
- dieckol inhibits the reaction [9,10-Dimethyl-1,2-benzanthracene results in increased expression of IL18 mRNA] (PMID 33347706)
- dieckol inhibits the reaction [9,10-Dimethyl-1,2-benzanthracene results in increased expression of IL1B mRNA] (PMID 33347706)
- dieckol inhibits the reaction [9,10-Dimethyl-1,2-benzanthracene results in increased expression of IL1B protein] (PMID 33347706)
- dieckol inhibits the reaction [9,10-Dimethyl-1,2-benzanthracene results in increased expression of IL6 mRNA] (PMID 33347706)
- dieckol inhibits the reaction [9,10-Dimethyl-1,2-benzanthracene results in increased expression of IL6 protein] (PMID 33347706)
- dieckol affects the reaction [9,10-Dimethyl-1,2-benzanthracene results in decreased expression of NFKBIA protein] (PMID 33347706)
- dieckol inhibits the reaction [9,10-Dimethyl-1,2-benzanthracene results in increased phosphorylation of NFKBIA protein] (PMID 33347706)
- dieckol inhibits the reaction [9,10-Dimethyl-1,2-benzanthracene results in increased expression of PTGS2 mRNA] (PMID 33347706)
- dieckol inhibits the reaction [9,10-Dimethyl-1,2-benzanthracene results in increased expression of TGFB1 mRNA] (PMID 33347706)
- dieckol inhibits the reaction [9,10-Dimethyl-1,2-benzanthracene results in increased expression of TNF mRNA] (PMID 33347706)
- dieckol inhibits the reaction [9,10-Dimethyl-1,2-benzanthracene results in increased expression of TNF protein] (PMID 33347706)
- dieckol inhibits the reaction [9,10-Dimethyl-1,2-benzanthracene results in decreased expression of TRP53 mRNA] (PMID 33347706)
